Organism: Thermosynechococcus vestitus (strain NIES-2133 / IAM M-273 / BP-1)

Member: 7-cyano-7-deazaguanine synthase, gene queC (tlr1732), UniProt Q8DI59, EC 6.3.4.20
  7-carboxy-7-carbaguanine + NH4(+) + 2 ATP => 7-cyano-7-carbaguanine + 2 AMP + 2 diphosphate + 2 H(+) [RHEA:27982]
  7-carboxy-7-carbaguanine + ATP + H(+) => 7-carboxyadenylyl-7-carbaguanine + diphosphate [RHEA:85175]
  7-carboxyadenylyl-7-carbaguanine + NH4(+) => 7-amido-7-carbaguanine + AMP + 2 H(+) [RHEA:85179]
  7-amido-7-carbaguanine + ATP => 7-iminomethyladenylyl-7-carbaguanine + diphosphate [RHEA:85183]
  7-iminomethyladenylyl-7-carbaguanine => 7-cyano-7-carbaguanine + AMP + H(+) [RHEA:85187]
  Cofactors: Zn(2+)
  Evidence for the pathway: by sequence model

Pathway: 7-cyano-7-deazaguanine biosynthesis (purine metabolism) in Thermosynechococcus vestitus (strain NIES-2133 / IAM M-273 / BP-1).
